MNXR146838: reaction in the MetaNetX namespace

Reaction: H2 (MNXM1108018) [side 1] = 2 e(-) (MNXM861) [side 2]
Not balanced or not checked. Transport between compartments.
Compounds:
- H2 (MNXM1108018; chebi:18276), H2, charge 0, SMILES [H][H]
- e(-) (MNXM861; chebi:10545)

The same reaction in each source database:
- MetaCyc RXN0-5255: 2 H+ [outside] + 2 E- [inside] => H2 [outside]
